2-Propanol
Sus scrofa, Comparative Toxicogenomics Database, MeSH D019840

Effects on cell and tissue processes:
- 2-Propanol inhibits the reaction [Potassium Chloride results in increased vasoconstriction], in Saphenous Vein (PMID 25704409)
